Caption: Kidney infiltrated CD8+ T cells directly contact DCT cells on the basolateral side; stimulate DCTs via ROS-Src signaling; enhance salt retention via the Kir4.1-ClC-K—SPAK—NCC activation pathway and consequently lead to the development of salt-sensitive hypertension. Red solid arrows indicate the suggested pathway in the present study; blue solid arrows show up- or down- regulation of intracellular sodium or chloride.
Paper: CD8+ T cells stimulate Na-Cl co-transporter NCC in distal convoluted tubules leading to salt-sensitive hypertension. Yunmeng Liu, et al. Nat Commun. 2017;8:14037. PMC5227995, Figure 10
Pathway figure: CD8+ T cells stimulate Na-Cl co-transporter NCC in distal convoluted tubules leading to salt-sensitive hypertension
